Organism: Homo sapiens
Source: UniProt keyword, keyword

Members (734):
- 113, A1CF, AARS1, AARS2, ABT1, ACIN1, ACO1, ADAD1, ADAD2, ADAR, ADARB1, ADARB2, AFF2, AGER, AGO1, AGO2, AGO3, AGO4, AHCYL1, AIMP1, AKAP1, AKAP17A, ALKBH8, ALYREF, ANKHD1, ANKRD17, ANXA2, APEX1, APOBEC3B, AQR, ARC, ARGLU1, ARHGEF28, ARID5A, ATXN1, AUH, BANP, BAZ2A, BICC1, BOLL, C1D, C9orf78, CAPRIN1, CAPRIN2, CARHSP1, CASC3, CASP7, CAVIN1, CDC5L, CDKN2AIP
- CELF1, CELF2, CELF3, CELF4, CELF5, CELF6, CHTOP, CIRBP, CLUH, CNOT4, CNOT6, CNOT7, CNOT8, CNP, CPEB1, CPEB2, CPEB3, CPEB4, CPSF1, CPSF2, CPSF3, CPSF4, CPSF4L, CPSF6, CPSF7, CRYZ, CSDC2, CSDE1, CSTF2, CSTF2T, CTU1, DAZ1, DAZ2, DAZ3, DAZ4, DAZAP1, DAZL, DCP2, DDX1, DDX10, DDX11, DDX11L8, DDX12P, DDX17, DDX18, DDX19A, DDX19B, DDX21, DDX24, DDX25
- DDX28, DDX31, DDX39A, DDX39B, DDX3X, DDX3Y, DDX41, DDX42, DDX43, DDX46, DDX47, DDX49, DDX5, DDX50, DDX51, DDX52, DDX53, DDX54, DDX55, DDX56, DDX59, DDX6, DDX60, DDX60L, DGCR8, DHFR, DHX15, DHX30, DHX34, DHX36, DHX58, DHX9, DICER1, DIMT1, DIS3, DIS3L, DIS3L2, DKC1, DNAJC17, DND1, DPPA5, DROSHA, DTD1, DTD2, DUS2, DUSP11, DXO, DZIP3, EARS2, EDC3
- EIF1AD, EIF1AX, EIF1AY, EIF2AK2, EIF2AK4, EIF2S1, EIF3A, EIF3B, EIF3D, EIF3G, EIF4A1, EIF4A2, EIF4A3, EIF4B, EIF4E, EIF4E1B, EIF4E2, EIF4E3, EIF4G1, EIF4G3, EIF4H, EIF5A, EIF5A2, EIF5AL1, ELAVL1, ELAVL2, ELAVL3, ELAVL4, ELP3, EMG1, ENDOU, ENDOV, EPRS1, ERAL1, ERI1, ERVK-16, ERVK-19, ERVK-21, ERVK-25, ERVK-6, ERVK-8, ERVK-9, ESRP1, ESRP2, EWSR1, EXD1, EXOSC1, EXOSC10, EXOSC2, EXOSC3
- EXOSC4, EXOSC6, EXOSC7, EXOSC8, EXOSC9, FAM120A, FAM76B, FASTK, FASTKD2, FASTKD5, FBL, FBLL1, FIP1L1, FMR1, FRG1, FUS, FXR1, FXR2, FYTTD1, G3BP1, G3BP2, GAR1, GEMIN5, GPKOW, GRB7, GRSF1, GTF3A, HABP4, HDLBP, HELZ2, HENMT1, HERV-K104, HERVK, HNRNPA0, HNRNPA1, HNRNPA1L2, HNRNPA1L3, HNRNPA2B1, HNRNPA3, HNRNPAB, HNRNPC, HNRNPCL1, HNRNPCL2, HNRNPCL3, HNRNPCL4, HNRNPD, HNRNPDL, HNRNPF, HNRNPH1, HNRNPH2
- HNRNPH3, HNRNPK, HNRNPL, HNRNPLL, HNRNPM, HNRNPR, HNRNPU, HNRNPUL1, HTATSF1, IFIH1, IFIT1, IFIT2, IFIT5, IGF2BP1, IGF2BP2, IGF2BP3, IGHMBP2, ILF3, IMP3, IMPDH1, IMPDH2, IREB2, ISG20, JMJD6, KDM2B, KHDC1, KHDC4, KHDRBS1, KHDRBS2, KHDRBS3, KHSRP, KIN, KRR1, LACTB2, LARP1, LARP1B, LARP4, LARP4B, LARP6, LARP7, LIN28A, LIN28B, LRPPRC, LSM1, LSM10, LSM11, LSM2, LSM3, LSM4, LSM5
- LSM6, LSM7, LSM8, LUZP4, MAGOH, MAGOHB, MAP3K20, MARF1, MARS1, MATR3, MAZ, MBNL1, MBNL2, METTL1, METTL14, METTL16, METTL3, MEX3A, MEX3B, MEX3C, MEX3D, MORC3, MOV10, MPHOSPH6, MRPL18, MRPL44, MRPS17, MRPS27, MSI1, MSI2, MTERF4, MTHFSD, MTPAP, MTRES1, MTRFR, MYEF2, N4BP1, NAF1, NANOS1, NANOS2, NANOS3, NCBP2, NCBP3, NCL, NELFB, NELFCD, NELFE, NHP2, NICOL1, NIFK
- NIP7, NOCT, NOL12, NOL6, NOL8, NOL9, NONO, NOP2, NOP9, NOVA1, NOVA2, NPM1, NR3C1, NSRP1, NSUN2, NSUN3, NSUN4, NSUN5, NSUN5P1, NSUN5P2, NSUN6, NSUN7, NUDT1, NUDT16, NUDT16L1, NUDT21, NUDT4, NUDT4B, NUDT5, NUDT7, NUFIP1, NUFIP2, NXF1, NXF2B, NXF3, NXF5, O00370, OAS1, OAS2, OAS3, OASL, PA2G4, PABPC1, PABPC1L, PABPC1L2A, PABPC3, PABPC4, PABPC4L, PABPC5, PABPN1
- PABPN1L, PAPOLA, PAPOLB, PAPOLG, PARK7, PARN, PATL1, PATL2, PCBP1, PCBP2, PCBP3, PCBP4, PDCD4, PEG10, PHAX, PHF5A, PIWIL1, PIWIL2, PIWIL3, PIWIL4, PKP1, PKP3, PNLDC1, PNO1, PNPT1, POLDIP3, POLR2G, POP1, POP4, POP5, POP7, PPARGC1A, PPARGC1B, PPIE, PPIL4, PPP1R10, PPP1R21, PPP1R8, PPRC1, PRKRA, PRPF31, PRPF8, PSPC1, PTBP1, PTBP2, PTBP3, PTCD3, PTRH1, PUF60, PUM1
- PUM2, PUM3, PYM1, QKI, RAD51AP1, RALY, RALYL, RAMAC, RANBP2, RAVER1, RAVER2, RBFOX1, RBFOX2, RBFOX3, RBM10, RBM11, RBM12, RBM12B, RBM14, RBM15, RBM15B, RBM17, RBM18, RBM19, RBM20, RBM22, RBM23, RBM24, RBM25, RBM26, RBM27, RBM28, RBM3, RBM33, RBM34, RBM38, RBM39, RBM4, RBM41, RBM42, RBM43, RBM44, RBM45, RBM46, RBM47, RBM48, RBM4B, RBM5, RBM6, RBM7
- RBM8A, RBMS1, RBMS2, RBMS3, RBMX, RBMX2, RBMXL1, RBMXL2, RBMXL3, RBMY1A1, RBMY1B, RBMY1C, RBMY1D, RBMY1E, RBMY1F, RBPMS, RBPMS2, RC3H1, RC3H2, RCC1L, RDM1, REDIC1, REXO5, RIDA, RIGI, RNASEL, RNMT, RNPC3, RNPS1, RO60, RPF1, RPL11, RPL12, RPL22, RPL23A, RPL35A, RPL37, RPL5, RPL7, RPL8, RPP14, RPP21, RPP25, RPP30, RPP38, RPP40, RPS11, RPS18, RPS3, RPS4X
- RPS4Y1, RPS4Y2, RPS9, RRP7A, RRP9, RTRAF, SAFB, SAFB2, SARNP, SART3, SCAF1, SCAF4, SCAF8, SDE2, SECISBP2, SEPSECS, SERBP1, SETD1A, SETD1B, SF1, SF3B1, SF3B4, SF3B5, SF3B6, SFPQ, SFSWAP, SHFL, SIDT1, SIDT2, SIRT6, SKIC2, SLBP, SLFN11, SLIRP, SLTM, SMARCA4, SMN1, SNRNP35, SNRNP70, SNRPA, SNRPA1, SNRPB, SNRPB2, SNRPC, SNRPD3, SNRPE, SNRPF, SNRPG, SNRPGP15, SNRPN
- SNU13, SNUPN, SON, SPEN, SPI1, SPOUT1, SRBD1, SRP14, SRP19, SRP54, SRP68, SRP9, SRRM1, SRRM2, SRRM4, SRSF1, SRSF10, SRSF11, SRSF12, SRSF2, SRSF3, SRSF4, SRSF5, SRSF6, SRSF7, SRSF8, SRSF9, SSB, STAU1, STAU2, STRBP, SURF6, SYNCRIP, SYNJ1, SYNJ2, TAF15, TARBP1, TARBP2, TARDBP, TARS1, TDRD10, TDRD7, TDRKH, TENT4B, TENT5C, TEP1, TEX13A, TFB1M, TFB2M, THOC1
- THOC2, THOC3, THOC5, THOC6, THOC7, THUMPD2, THUMPD3, TIA1, TIAL1, TIMM50, TLR3, TNRC6A, TNRC6B, TNRC6C, TRA2A, TRA2B, TRDMT1, TRIM21, TRIM71, TRIR, TRMT1, TRMT11, TRMT1L, TRMT2A, TRMU, TRNAU1AP, TRNT1, TSN, TST, TUT1, U2AF1, U2AF1L4, U2AF2, U2SURP, UHMK1, UNC50, UNK, UPF1, UPF2, UPF3A, UPF3B, USP36, WDR43, WHR1, WRAP53, WT1, XPO1, XPO5, XPOT, XRN1
- YARS1, YBX1, YBX2, YTHDC1, YTHDC2, YTHDF1, YTHDF2, YTHDF3, ZAR1, ZAR1L, ZBED4, ZBP1, ZBTB48, ZC3H10, ZC3H12A, ZC3H14, ZC3H4, ZC3H7A, ZC3H8, ZC3HAV1, ZCCHC3, ZCRB1, ZFP36, ZFP36L1, ZFP36L2, ZFR, ZMAT3, ZNF346, ZNF385A, ZNF74, ZNFX1, ZRANB2, ZRSR2, ZRSR2P1

Category: RNA-binding